Pathway figure: Beta2-adrenergic receptor engagement on a B cell that will make IgE uses a unique signaling pathway to increase the level of IgE produced
Paper: The Beta2-Adrenergic Receptor on T and B Lymphocytes: Do We Understand It Yet?. Virginia M. Sanders. Brain Behav Immun. ;26(2):195-200. PMC3243812, F8
Candidate Homo sapiens genes, from OCR of the figure and alias matching: CD40, IL4R, ADAM10, STAT6

Caption: Beta2-adrenergic receptor engagement on a B cell that will make IgE uses a unique signaling pathway to increase the level of IgE produced. The β2AR engagement on an activated B cell that will switch to IgE production activates a signaling pathway involving cAMP/PKA and hematopoietic protein tyrosine phosphatase (HePTP), which leads to an increase in the level of p38MAPK phosphorylation. Downstream events affected by the β2AR-induced increase in p38mAPK involve an increase in the synthesis of CD23 and an increase in the level of CD23 cleaved to produce soluble CD23 (sCD23), which feedback on the B cell to increase the rate of IgE transcription and amount of IgE produced per cell. The increase in CD23 cleavage may be mediated via a β2AR-induced effect to either increase the localization of the CD23 sheddase ADAM10 within the plasma membrane to be in close association with CD23 and/or increase the shuttling of both CD23 and ADAM10 into exosomes that are secreted from the cell to release cleaved CD23. The increase in IgE is not due to an increase in the number of naïve B cell switching to the production of IgE.
